L-seryl-tRNA(Lys) + H2O = tRNA(Lys) + L-serine
Rhea reaction RHEA:74215

Left side:
- L-seryl-tRNA(Lys): GENERIC:18345; reactive part 3'-(L-seryl)adenylyl group (CHEBI:78533)
- H2O [water]: CHEBI:15377; formula H2O, charge 0; SMILES O
Right side:
- tRNA(Lys): GENERIC:9697; reactive part AMP 3'-end residue (CHEBI:78442)
- L-serine [L-serine zwitterion]: CHEBI:33384; formula C3H7NO3, charge 0; SMILES [NH3+][C@@H](CO)C(=O)[O-]
Reaction SMILES (left to right): *P(=O)([O-])OC[C@H]1O[C@@H](N2C=NC3=C2N=CN=C3N)[C@H](O)[C@@H]1OC(=O)[C@@H](N)CO.[H]O[H]>>*P(=O)([O-])OC[C@H]1O[C@@H](N2C=NC3=C(N)N=CN=C32)[C@H](O)[C@@H]1O.[NH3+][C@@H](CO)C(=O)[O-]
Status: approved, chemically balanced.

Enzymes curated in Swiss-Prot (2 proteins, 2 organisms):
- Escherichia coli (strain K12): proXp-y, Multifunctional Ser/Thr-tRNA deacylase ProXp-y (P64483; physiological direction left-to-right; experimental; PMID:25918376)
- Escherichia coli O157:H7: proXp-y, Multifunctional Ser/Thr-tRNA deacylase ProXp-y (P64484; physiological direction left-to-right; by similarity)

Literature: PMID:25918376
